MNXR171722: reaction in the MetaNetX namespace

Reaction: 2 diphosphate (MNXM11) + H(+) (MNXM1) + 2 AMP (MNXM728294) + asperphenamate (MNXM747859) = benzoate (MNXM217) + 2 ATP (MNXM3) + L-phenylalanine (MNXM741664) + N-benzoyl-L-phenylalaninol (MNXM747860)
Mass and charge balanced.

The same reaction in each source database:
- Rhea 61908: N-benzoyl-L-phenylalaninol + benzoate + L-phenylalanine + 2 ATP = asperphenamate + 2 AMP + 2 diphosphate + H(+)
